P. gingivalis Kdo2-lipid A (penta-acylated, 1-dephosphorylated) (cpd46233) in ModelSEED biochemistry

formula C109H197N2O35P, charge -4, mass 2126.721; SMILES CCCCCCCCCCCCCCCC(=O)O[C@H](CCCCCCCCCCCC(C)C)CC(=O)N[C@H]1[C@H](OC[C@H]2O[C@H](O)[C@H](NC(=O)C[C@H](O)CCCCCCCCCCCC(C)C)[C@@H](OC(=O)C[C@H](O)CCCCCCCCCCCCC)[C@@H]2O)O[C@H](CO[C@]2(C(=O)[O-])C[C@@H](O[C@]3(C(=O)[O-])C[C@@H](O)[C@@H](O)[C@@H]([C@H](O)CO)O3)[C@@H](O)[C@@H]([C@H](O)CO)O2)[C@@H](OP(=O)([O-])[O-])[C@@H]1OC(=O)C[C@H](O)CCCCCCCCCC(C)C; InChIKey GQPZABVSDYRGFL-KVAFDUGESA-J

Synonyms: P. gingivalis Kdo2-lipid A (penta-acylated, 4'-phosphorylated)

MetaCyc CPD-24256

Formed in:
- H2O + P. gingivalis Kdo2-lipid A (penta-acylated, bis-phosphorylated) <=> Phosphate + P. gingivalis Kdo2-lipid A (penta-acylated, 1-dephosphorylated) (rxn57812)
Consumed in:
- H2O + P. gingivalis Kdo2-lipid A (penta-acylated, 1-dephosphorylated) => Phosphate + P. gingivalis Kdo2-lipid A (penta-acylated, non-phosphorylated) (rxn59815)